SR140333B
Rattus norvegicus, Comparative Toxicogenomics Database, MeSH C526005

Interactions in context:
- SR140333B inhibits the reaction [Capsaicin results in increased phosphorylation of MAPK1 protein] (PMID 16788306)
- SR140333B inhibits the reaction [Capsaicin results in increased phosphorylation of MAPK3 protein] (PMID 16788306)
- SR140333B inhibits the reaction [Ethanol results in increased activity of MPO protein] (PMID 15046732)
- SR140333B inhibits the reaction [Iodoacetamide results in increased activity of MPO protein] (PMID 15046732)
- SR140333B inhibits the reaction [Capsaicin results in increased phosphorylation of STAT3 protein] (PMID 16788306)
- SR140333B binds to and results in decreased activity of TACR1 protein (PMID 16788306)
